Organisms with evidence: Lithospermum erythrorhizon
Source: MetaCyc

Reactions in order:
1. geranyl diphosphate + 4-hydroxybenzoate => 3-geranyl-4-hydroxybenzoate + diphosphate (EC 2.5.1.93)
   enzyme: 4-hydroxybenzoate geranyltransferase, gene not recorded; cofactors: Mg2+
   enzyme: 4-hydroxybenzoate geranyltransferase [Lithospermum erythrorhizon], encoded by PGT-1, PGT-2
2. 3-geranyl-4-hydroxybenzoate => geranylhydroquinone + CO2
   no enzyme is linked to this step in the database
3. geranylhydroquinone + a reduced [NADPH-hemoprotein reductase] + oxygen => 3''-hydroxy-geranylhydroquinone + an oxidized [NADPH-hemoprotein reductase] + H2O (EC 1.14.14.174)
   enzyme: geranylhydroquinone 3''-hydroxylase, gene not recorded
4. 3''-hydroxy-geranylhydroquinone => deoxyshikonin
   no enzyme is linked to this step in the database
5. deoxyshikonin + H2O + an oxidized unknown electron carrier => shikonin + a reduced unknown electron carrier
   no enzyme is linked to this step in the database

Genes (2): PGT-1, PGT-2

This is the pathway shikonin biosynthesis

Identifier: PWY-5701
Pathway class: Quinone Secondary Metabolite Biosynthesis
Expected taxonomic range: Boraginaceae
Expected taxonomic range: Boraginaceae
